Aflatoxin B1 metabolism
Organism: Rattus norvegicus. WikiPathways WP1300.
This pathway was inferred from Homo sapiens pathway WP699(r30253)] with a 58% conversion rate.
Classified as: aflatoxin metabolic pathway

Aflatoxins are naturally occurring mycotoxins that are produced by many species of Aspergillus, a fungus, most notably Aspergillus flavus and Aspergillus parasiticus. After entering the body, aflatoxins are metabolized by the liver to a reactive intermediate, aflatoxin M 1 , an epoxide. Aflatoxin B1 is considered the most toxic and is produced by both Aspergillus flavus and Aspergillus parasiticus.

Source: Wikipedia

Interactions (the order is not curated; it follows the arrows of the diagram):
1. aflatoxin B1 -> Aflatoxin Q1 (promoted by CYP3A4)
2. aflatoxin B1 -> Aflatoxin M1 (promoted by Cyp1a2)
3. aflatoxin B1 -> Aflatoxin-endo-B1-8,9-epoxide (promoted by Cyp1a2)
4. aflatoxin B1 -> Aflatoxin B1 exo-8,9-epoxide (promoted by Cyp1a2:CYP2A13:CYP3A4 complex; PMID 16815959, 16385575)
5. Aflatoxin M1 -> Aflatoxin M1 epoxide (promoted by CYP2A13; PMID 16815959, 16385575)
6. Aflatoxin B1 exo-8,9-epoxide -> Aflatoxin B1 exo-8,9-epoxide-GSH (promoted by Gstt1 (Gstt3):GSTM1 complex)
7. Aflatoxin B1 exo-8,9-epoxide -> DNA adducts (dashed line)
8. Aflatoxin B1 exo-8,9-epoxide -> Aflatoxin B1 8,9-dihydrodiol (promoted by Ephx1)
9. Aflatoxin B1 8,9-dihydrodiol <-> Aflatoxin B1 dialdehyde
10. Aflatoxin B1 dialdehyde -> Aflatoxin B1 C8-monoaldehyde (promoted by Akr7a2:Akr7a3 complex)
11. Aflatoxin B1 dialdehyde -> Aflatoxin B1 C6-monoaldehyde (promoted by Akr7a2:Akr7a3 complex)
12. Aflatoxin B1 C8-monoaldehyde -> Aflatoxin B1 C8-monoalcohol
13. Aflatoxin B1 C8-monoalcohol -> Aflatoxin B1-6,8-dialcohol
14. Aflatoxin B1 C6-monoaldehyde -> Aflatoxin B1 C6-monoalcohol
15. Aflatoxin B1 C6-monoalcohol -> Aflatoxin B1-6,8-dialcohol

Genes and proteins (6): Akr7a2, Cyp1a2, Akr7a3, Gstt3, Gstm1, Ephx1

Metabolites: Aflatoxin B1 C8-monoalcohol, Aflatoxin-endo-B1-8,9-epoxide, Aflatoxin B1 exo-8,9-epoxide-GSH, Aflatoxin B1-6,8-dialcohol, Aflatoxin B1 8,9-dihydrodiol, Aflatoxin B1 dialdehyde, aflatoxin B1, Aflatoxin B1 exo-8,9-epoxide, Aflatoxin M1, Aflatoxin B1 C8-monoaldehyde, Aflatoxin M1 epoxide, Aflatoxin B1 C6-monoalcohol, Aflatoxin Q1, Aflatoxin B1 C6-monoaldehyde

Diagram labels: nonenzymatic; nonenzymatic (pH-dependent)
Literature for components:
- Aflatoxin-endo-B1-8,9-epoxide: PMID 1504254
References:
- Raney KD et al. (1992) The endo-8,9-epoxide of aflatoxin B1: a new metabolite. Chem Res Toxicol. PMID 1504254
- Guengerich FP (2006) Cytochrome P450s and other enzymes in drug metabolism and toxicity. AAPS J. PMID 16584116
- Kensler TW et al. (2003) Translational strategies for cancer prevention in liver. Nat Rev Cancer. PMID 12724730
- Zhu LR et al. (2006) CYP2A13 in human respiratory tissues and lung cancers: an immunohistochemical study with a new peptide-specific antibody. Drug Metab Dispos. PMID 16815959
- Tiemersma EW et al. (2001) Role of genetic polymorphism of glutathione-S-transferase T1 and microsomal epoxide hydrolase in aflatoxin-associated hepatocellular carcinoma. Cancer Epidemiol Biomarkers Prev. PMID 11440964
- Jin Y et al. (2007) Aldo-keto reductases and bioactivation/detoxication. Annu Rev Pharmacol Toxicol. PMID 16970545
- Guengerich FP et al. (2001) Reduction of aflatoxin B1 dialdehyde by rat and human aldo-keto reductases. Chem Res Toxicol. PMID 11409944
- He XY et al. (2006) Efficient activation of aflatoxin B1 by cytochrome P450 2A13, an enzyme predominantly expressed in human respiratory tract. Int J Cancer. PMID 16385575
- Barski OA et al. (2008) The aldo-keto reductase superfamily and its role in drug metabolism and detoxification. Drug Metab Rev. PMID 18949601
- Stewart RK et al. (1999) Glutathione S-transferase-catalyzed conjugation of bioactivated aflatoxin B(1) in human lung: differential cellular distribution and lack of significance of the GSTM1 genetic polymorphism. Carcinogenesis. PMID 10506113
- Guengerich FP et al. (2002) Reaction of aflatoxin B(1) oxidation products with lysine. Chem Res Toxicol. PMID 12067245